Reaction: pyruvate carboxy-lyase (acetaldehyde-forming)
KEGG reaction R00224

[Equation]
Pyruvate <=> Acetaldehyde + CO2

[Compounds]
* CO2 (C00011, CO2)
* Pyruvate (C00022, C3H4O3)
* Acetaldehyde (C00084, C2H4O)

[Substrate-product pairs]
* Pyruvate / Acetaldehyde (RC01194)

[Enzymes]
* pyruvate decarboxylase (EC 4.1.1.1)

[Comment]
* TPP-dependent enzymatic reaction (see R00014+R00755)

[Cross-references]
* RHEA: 45487
